MNXR121493: reaction in the MetaNetX namespace

Reaction: CO2 + 2-Oxo-10-methylthiodecanoic acid = 3-carboxy-10-(methylsulfanyl)-2-oxodecanoate + 2 H(+)
Mass and charge balanced.
Compounds:
- CO2 (MNXM13; chebi:16526), CO2, charge 0, SMILES O=C=O
- 2-Oxo-10-methylthiodecanoic acid (MNXM5486; chebi:80977), C11H20O3S, charge 0, SMILES CSCCCCCCCCC(=O)C(=O)O
- 3-carboxy-10-(methylsulfanyl)-2-oxodecanoate (MNXM164244; metacycM:CPD-19487), C12H18O5S, charge -2, SMILES CSCCCCCCCC(C(=O)[O-])C(=O)C(=O)[O-]
- H(+) (MNXM1; mnx:PROTON), H, charge 1, SMILES [H+]

The same reaction in each source database:
- MetaCyc RXN-18201: 3-carboxy-10-(methylsulfanyl)-2-oxodecanoate + H+ => 10-(methylsulfanyl)-2-oxodecanoate + CO2
- ModelSEED rxn47015: H+ + 3-carboxy-10-(methylsulfanyl)-2-oxodecanoate = CO2 + 10-Methylthio-2-decanoic acid
